# C1qa
Organism: Mus musculus
Protein name: Complement C1q subcomponent subunit A

Receptors in cell-cell communication lists:
- Cd93 (Complement component C1q receptor): listed by Baccin 2020, Cain 2020, CellTalkDB, ConnectomeDB2025, LIANA mouse consensus, OmniPath ligrecextra, Skelly 2018; inferred from the human pair; secreted ligand; curators' verdict: not expressed; PMID 10904115, 9476117
- Cspg4 (Chondroitin sulfate proteoglycan 4): listed by Baccin 2020, Cain 2020, OmniPath ligrecextra, Skelly 2018; secreted ligand; curators' verdict: not expressed; PMID 9013976
- Cr1l (Complement component receptor 1-like protein): listed by Baccin 2020, ConnectomeDB2025, Skelly 2018; inferred from the human pair; secreted ligand; curators' verdict: not expressed; PMID 10528211
- Adcy5 (Adenylate cyclase type 5): listed by ConnectomeDB2025; inferred from the human pair; PMID 32894219
- Adgrb1 (Adhesion G protein-coupled receptor B1): listed by ConnectomeDB2025; inferred from the human pair; PMID 32894219
- Cd44 (CD44 antigen): listed by ConnectomeDB2025; inferred from the human pair; PMID 32894219
- Ddr1 (Epithelial discoidin domain-containing receptor 1): listed by ConnectomeDB2025; inferred from the human pair; PMID 29559654
- Defa2 (Alpha-defensin 2): listed by Cain 2020
- Gpr62 (G protein-coupled receptor 62): listed by ConnectomeDB2025; inferred from the human pair; PMID 32894219
- Lair1 (Leukocyte-associated immunoglobulin-like receptor 1): listed by ConnectomeDB2025; inferred from the human pair; PMID 28325905
- Lrp1 (Prolow-density lipoprotein receptor-related protein 1): listed by ConnectomeDB2025; inferred from the human pair; PMID 11560994
- Met (Hepatocyte growth factor receptor): listed by ConnectomeDB2025; inferred from the human pair; PMID 32894219